Aluminum Oxide
Gallus gallus, Comparative Toxicogenomics Database, MeSH D000537

Aluminum Oxide results in decreased activity of protein:
- PTPRO (PMID 20163174)
